An enzyme

Reaction:
3,5-diiodo-L-tyrosine + 2-oxoglutarate = 4-hydroxy-3,5-diiodophenylpyruvate + L-glutamate

Reactions in KEGG:
3,5-Diiodo-L-tyrosine + 2-Oxoglutarate <=> 3,5-Diiodo-4-hydroxyphenylpyruvate + L-Glutamate (R03207)

Substrates:
3,5-diiodo-L-tyrosine; 2-oxoglutarate

Products:
4-hydroxy-3,5-diiodophenylpyruvate; L-glutamate

Name of this enzyme: diiodotyrosine transaminase
EC 2.6.1.24
Class: Transferases > Transferring nitrogenous groups > Transaminases
Systematic name: 3,5-diiodo-L-tyrosine:2-oxoglutarate aminotransferase
Also called: diiodotyrosine aminotransferase; halogenated tyrosine aminotransferase; halogenated tyrosine transaminase

Comment:
A pyridoxal-phosphate protein. Also acts on 3,5-dichloro-, 3,5-dibromo- and 3-iodo-L-tyrosine, thyroxine and triiodothyronine.

History:
EC 2.6.1.24 created 1972 (EC 2.6.1.25 created 1972, incorporated 1972)

References:
Nakano M. Purification and properties of halogenated tyrosine and thyroid hormone transaminase from rat kidney mitochondria. J Biol Chem 242:73-81 (1967) PMID:4381052
NAKANO M and DANOWSKI TS. THYROID-HORMONE TRANSAMINASE AND OXIDASE IN RAT-KIDNEY MITOCHONDRIA. Biochim Biophys Acta 85:18-28 (1964) PMID:14159298
